# Chelation: reactions of human microbiome metabolites

Source: MiMeDB, the Microbial Metabolites Database

## Reactions (main precursor => main product)
Protoporphyrin IX => ferroheme b; enzyme: Ferrochelatase; found in 1 microbe, among them Escherichia coli; source PathBank